Biotransformation rule bt0378: 2,4,6-Trinitrophenol derivative -> 2,4-Dinitrocyclohexanone derivative (EAWAG-BBD)

Aerobic Likelihood: Unlikely
EAWAG-BBD Reaction(s):
Not found
Comments:
This rule is based on picric acid degradation and handles the di- and trinitrophenol pathway. It includes two initial hydride transferase reactions to form the DNP and TNP dihydride Meisenheimer complexes respectively (bt0304 and bt0311). The TNP dihydride complex undergoes elimination of nitrite (bt0307) and a third hydride transfer reaction to form the DNP dihydride complex (bt0305). Spontaneous protonation of this complex yields 2,4-Dinitrocyclohexanone. This rule DOES NOT handle intermediates in this pathway.